EC 1.14.13.69: alkene monooxygenase (BRENDA) (part 1 of 2)
Synonyms: AkMO, alkene epoxygenase, alkene monooxygenase, AMO, EtnC, More, propene monooxygenase, XAMO
MetaCyc pathways: 2-methylpropene degradation; ethene and chloroethene degradation; isoprene degradation; propene degradation
KEGG pathways: Chloroalkane and chloroalkene degradation; Microbial metabolism in diverse environments

Protein in Mycolicibacterium chubuense: studied in [McCarl 2018]
Natural substrates and products in Mycolicibacterium chubuense: ethene + NADH + H+ + O2 -> oxirane + NAD+ + H2O [McCarl 2018]; propene + NADH + H+ + O2 -> 1,2-epoxypropane + NAD+ + H2O [McCarl 2018]
Substrates and products in Mycolicibacterium chubuense: 1-butene + NADH + H+ + O2 -> 2-ethyloxirane + NAD+ + H2O [McCarl 2018]; 1-butene + NADH + H+ + O2 -> 2-ethyloxirane + NAD+ + H2O (best substrate) [McCarl 2018]; 1-octene + NADH + H+ + O2 -> 2-hexyloxirane + NAD+ + H2O [McCarl 2018]; ethene + NADH + H+ + O2 -> oxirane + NAD+ + H2O (high activity) [McCarl 2018]; EtnABCD is specialized for the oxidation of gaseous alkenes (C2 to C4), and its activity is much lower on liquid alkenes (C5 to C8), substrate specificity, overview. Cyclopentene and styrene are poor substrates [McCarl 2018]; PmoABCD is specialized for the oxidation of gaseous alkenes (C2 to C4), and its activity is much lower on liquid alkenes (C5 to C8), substrate specificity, overview. Cyclopentene is a poor substrate [McCarl 2018]; propene + NADH + H+ + O2 -> 1,2-epoxypropane + NAD+ + H2O (best substrate) [McCarl 2018]; styrene + NADH + H+ + O2 -> ? + NAD+ + H2O [McCarl 2018]
Cofactors in Mycolicibacterium chubuense: FAD [McCarl 2018]; NADH [McCarl 2018]
Function in Mycolicibacterium chubuense: evolution (the enzyme belongs to the bacterial monooxygenases of the soluble di-iron MOs (SDIMOs) type, thereof the group 4 SDIMOs are four-component alkene monooxygenases from bacteria that grow on ethene and/or propene. Despite their sequence and substrate diversity, all the SDIMOs have similar biochemistries. Electrons are transferred from NADH to an oxidoreductase protein that contains flavin and iron-sulfur clusters, and thence to a catalytic hydroxylase (made of 2 to 3 proteins) that contains the binuclear iron active site. In the active site, one oxygen atom in O2 is reduced to water, while the other is activated to a high-energy state and attacks the substrate. The catalytic activity is acilitated by a small cofactor-independent coupling protein, and depending on the SDIMO family, other proteins, such as ferredoxins, may also be part of the MO-enzyme complex. Mycobacterium chubuense NBB4 is unique among hydrocarbon-oxidizing bacteria because it contains four different SDIMOs, in addition to a copper-containing MO, a P450, and an alkB homologue. Strain NBB4 has two group 4 SDIMOs (etnABCD and pmoABCD), an atypical group 3 SDIMO (smoXYB1C1Z), and a group 6 SDIMO (smoABCD). To date, there is experimental evidence that smoXYB1C1Z is a gaseous alkane/alkene MO and that etnABCD is an ethene MO. Comparison of SDIMO activities in whole cells of wild-type and recombinant bacteria, overview) [McCarl 2018]
Subunits in Mycolicibacterium chubuense: heterotetramer (1 * 36000, subunit EtnA, + 1 * 12000 subunit EtnB, + 1 * 59000, subunit EtnC, + 1 * 37000, subunit EtnD, SDS-PAGE) [McCarl 2018]; heterotetramer (1 * 39000, subunit PmoA, + 1 * 12000 subunit PmoB, + 1 * 57000, subunit PmoC, + 1 * 37000, subunit PmoD, SDS-PAGE) [McCarl 2018]; the alkene MO consists of a small hydroxylase subunit EtnA of 36 kDa, a coupling protein subunit EtnB of12 kDa, a large hydroxylase subunit EtnC of 59 kDa, and a reductase subunit EtnD of 37 kDa [McCarl 2018]; the alkene MO consists of a small hydroxylase subunit PmoA of 39 kDa, a coupling protein subunit PmoB of12 kDa, a large hydroxylase subunit PmoC of 57 kDa, and a reductase subunit PmoD of 37 kDa [McCarl 2018]
pH optimum in Mycolicibacterium chubuense: 7 (assay at) [McCarl 2018]
Temperature optimum in Mycolicibacterium chubuense: 30 °C (assay at) [McCarl 2018]
Cloning in Mycolicibacterium chubuense: gene etnD, recombinant enyme expression of the gene cluster EtnABCD in Pseudomonas putida strain KT2440, cloning the EtnABCD gene cluster into Pseudomonas putida KT2440 yields detectable epoxidation of ethene, which is stimulated by the coexpression of cpn60 chaperonins from either Mycobacterium spp. or Escherichia coli, the complete EtnABCD enzyme cannot be expressed in Escherichia coli strains BL21(DE3)(pLysS) or Rosetta2 although recombinant EtnB and EtnD proteins can be purified individually in soluble form. Strong functional expression of EtnABCD is achieved in Mycobacterium smegmatis mc2155 from pUS116 plasmid, yielding high epoxidation activity. Commercially available codon-optimizing Escherichia coli strains, such as Rosetta2 (Novagen), cannot supply all of the required rare codons. Methods, overview. Gene etnH is not essential for MO activity [McCarl 2018]; recombinant functional expression of the PmoABCD gene cluster in Mycobacterium smegmatis strain mc2155 from pUS116 plasmid [McCarl 2018]
Application in Mycolicibacterium chubuense: synthesis (alkene MOs are of interest for their potential roles in industrial biocatalysis, most notably for the stereoselective synthesis of epoxides. Development of high-activity recombinant biocatalysts for alkene oxidation) [McCarl 2018]
Names used in Mycolicibacterium chubuense: ethene MO [McCarl 2018]; EtnABCD [McCarl 2018]; etnD [McCarl 2018]; PmoABCD [McCarl 2018]; propene MO [McCarl 2018]

Protein in Xanthobacter autotrophicus: studied in [Champreda 2004]; xamoA (O87082) (gene xamoA, oxygenase alpha subunit; gene xamoA) [Champreda 2006]
Natural substrates and products in Xanthobacter autotrophicus: propene + NADH + O2 -> 1,2-epoxypropane + NAD+ + H2O [Champreda 2004]
Substrates and products in Xanthobacter autotrophicus: (R)-styrene oxide + NADH + H+ + O2 -> ? [Champreda 2006]; (S)-styrene oxide + NADH + H+ + O2 -> ? [Champreda 2006]; 2-cresol + NADH + H+ + O2 -> ? [Champreda 2006]; 3-cresol + NADH + H+ + O2 -> ? [Champreda 2006]; 4-cresol + NADH + H+ + O2 -> ? [Champreda 2006]; the enzyme catalyses the asymmetric epoxidation of a broad range of alkenes, stereo- and regioselectivity, residues Asn34 and Arg57 are involved, AMO requires a small catalytic coupling/effector protein, AamD, substitution of AamD with IsoD, the coupling protein from the closely related isoprene monooxygenase, changes the regioselectivity of toluene hydroxylation and stereoselectivity of styrene epoxidation, although this is accompanied by a high level of uncoupling, overview [Champreda 2006]; toluene + NADH + H+ + O2 -> ? [Champreda 2006]
Cofactors in Xanthobacter autotrophicus: NADH [Champreda 2004, Champreda 2006]; the enzyme contains a Rieske-type ferredoxin. AMO requires a small catalytic coupling/effector protein, AamD, the coupling protein cannot or very poorly be substituted by coupling proteins of AMOs of other species, e.g. IsoD from Rhodococcus sp. strain AD45, or PmoB from Mycobacterium sp. strain M156, substitution with IsoD changes the regioselectivity of toluene hydroxylation and stereoselectivity of styrene epoxidation, although this is accompanied by a high level of uncoupling, overview [Champreda 2006]
Metals and ions in Xanthobacter autotrophicus: Iron (non-haem iron) [Champreda 2004]; Iron (the enzyme is a non-heme diiron monooxygenase and contains a Rieske-type ferredoxin) [Champreda 2006]
Activators (+) in Xanthobacter autotrophicus: AamD (the enzyme requires interaction with the small catalytic coupling/effector protein, substitution of AamD with IsoD, the coupling protein from the closely related isoprene monooxygenase, changes the regioselectivity of toluene hydroxylation and stereoselectivity of styrene epoxidation, although this is accompanied by a high level of uncoupling) [Champreda 2006]
Subunits in Xanthobacter autotrophicus: hexamer (alpha2beta2gamma2, 2 * 58100, 2 * 38000, 2 * 9650, calculated from deduced amino acid sequences, masses in SDS-PAGE appear to be smaller (alpha and gamma subunits) or larger (beta subunit)) [Champreda 2004]; the enzyme contains NADH-oxidoreductase and a Rieske-type ferredoxin components and the binuclear non-haem iron active site, it requires a small catalytic coupling/effector protein, AamD [Champreda 2006]
Molecular weight in Xanthobacter autotrophicus: 9650 Da (alpha2beta2gamma2, 2 * 58100, 2 * 38000, 2 * 9650, calculated from deduced amino acid sequences, masses in SDS-PAGE appear to be smaller (alpha and gamma subunits) or larger (beta subunit)) [Champreda 2004]; 38000 Da (alpha2beta2gamma2, 2 * 58100, 2 * 38000, 2 * 9650, calculated from deduced amino acid sequences, masses in SDS-PAGE appear to be smaller (alpha and gamma subunits) or larger (beta subunit)) [Champreda 2004]; 58100 Da (alpha2beta2gamma2, 2 * 58100, 2 * 38000, 2 * 9650, calculated from deduced amino acid sequences, masses in SDS-PAGE appear to be smaller (alpha and gamma subunits) or larger (beta subunit)) [Champreda 2004]
pH optimum in Xanthobacter autotrophicus: 7.2 (assay at) [Champreda 2006]
Temperature optimum in Xanthobacter autotrophicus: 30 °C (assay at) [Champreda 2006]
Cloning in Xanthobacter autotrophicus: native and His-tagged protein expressed in Escherichia coli Rosetta(DE3)(pLysS) [Champreda 2004]
Purification in Xanthobacter autotrophicus: recombinant proteins from Escherichia coli [Champreda 2004]
Names used in Xanthobacter autotrophicus: part of a multicomponent enzyme complex [Champreda 2004]; AMOs are members of the non-heme diiron monooxygenase family of enzymes [Champreda 2006]; XAMO [Champreda 2006]

Protein in Rhodococcus sp. AD45: studied in [Sims 2022]
Natural substrates and products in Rhodococcus sp. AD45: isoprene + NADH + H+ + O2 -> isoprene epoxide + NAD+ + H2O [Sims 2022]
Substrates and products in Rhodococcus sp. AD45: product identification after reaction of th recombinant enzyme with isoprene by GC-MS [Sims 2022]
Cofactors in Rhodococcus sp. AD45: FAD [Sims 2022]; Ferredoxin (only contains a Rieske-type [2Fe-2S] cluster, characterization of the Rieske protein component (IsoC) of isoprene monooxygenase from Rhodococcus sp. AD45, overview) [Sims 2022]; the reductase component contains two cofactors, an FAD and a [2Fe-2S] cluster, whereas the ferredoxin only contains a Rieske-type [2Fe-2S] cluster. These redox active components are involved in the transfer of electrons, from NADH via the reductase, and the Rieske protein in four-component SDIMOs, to the diiron active site of the oxygenase [Sims 2022]; NADH [Sims 2022]; [2Fe-2S]-center [Sims 2022]
Metals and ions in Rhodococcus sp. AD45: Fe (ICP-MS analysis of purified IsoABE is used to confirm the presence of the predicted diiron center, presence of 1.12 Fe per monomer, which is lower than the predicted 2 Fe/monomer. Purified IsoMO oxygenase is thus deficient in Fe cofactor and is expected to exhibit decreased activity as a result) [Sims 2022]
Inhibitors (-) in Rhodococcus sp. AD45: propyne [Sims 2022]
Specific activity in Rhodococcus sp. AD45: 0.0041 µmol/min/mg (purified recombinant oxygenase component IsoABE, pH 7.0, temperature not specified in the publication) [Sims 2022]
Function in Rhodococcus sp. AD45: evolution (isoprene monooxygenase (IsoMO) is a soluble diiron center monooxygenase in the same family of oxygenases as soluble methane monooxygenase, alkene monooxygenase, and toluene monooxygenase) [Sims 2022]; the endogenous IsoF component may be required to restore activity [Sims 2022]
Source tissue in Rhodococcus sp. AD45: culture condition:isoprene-grown cell [Sims 2022]
Subunits in Rhodococcus sp. AD45: the four component IsoMO is likely to comprise an oxygenase (IsoABE), reductase (IsoF), coupling protein (IsoD) and Rieske-type ferredoxin (IsoC). The alpha subunit of the oxygenase component of SDIMOs (equivalent to IsoA in IsoMO) contains an active site diiron center required for catalytic activity of the enzyme. The oxygenase component might form dimers in an (alphabetagamma)2 arrangement. The beta subunit (IsoE) and the gamma subunit (IsoB) combine with the alpha subunit to form the oxygenase complex [Sims 2022]
pH optimum in Rhodococcus sp. AD45: 7 (assay at) [Sims 2022]
Cloning in Rhodococcus sp. AD45: the oxygenase component of IsoMO from Rhodococcus sp. strain AD45 is recombinantly expressed as functional protein in Rhodococcus sp. strain AD45-ID from plasmid pTipQC2S2:isoEx, which encodes the complete IsoMO gene cluster, including an N-terminal StrepII tag on IsoA. Recombinant expression of N-terminally His6-tagged IsoC in Escherichia coli. Recombinant expression of N-terminally StrepII-tagged IsoD in Escherichia coli strain Rosetta2/(pLysS) using plasmid pET51b:isoD. Expression of His-tagged, untagged, glutathione S-transferase (GST)-fusion and maltose binding protein (MBP)-fusion IsoF, via both homologous expression in Rhodococcus sp. AD45-ID and heterologous expression in Escherichia coli Rosetta2/(pLysS), results in protein which is either expressed entirely in inclusion bodies, expressed so poorly it is impossible to purify, or when purified does not contain the predicted cofactors or demonstrate the ability to reduce IsoC [Sims 2022]
Purification in Rhodococcus sp. AD45: recombinant StrepII-tagged oxygenase component IsoABE from Rhodococcus sp. strain AD45 and recombinant N-terminally His6-tagged IsoC from Escherichia coli both by affinity chromatography and gel filtration, the latter to over 90% purity. Recombinant StrepII-tagged IsoD from Escherichia coli strain Rosetta2 by affinity, anion exchange, and hydrophobic interaction chromatography, and gel filtration, the N-terminal methionine of IsoD has been removed [Sims 2022]
Renaturation in Rhodococcus sp. AD45: reconstitution of the active isoprene monooxygenase complex from Rhodococcus sp. strain AD45 in the presence of Rhodococcus sp. strain AD45 cell lysate [Sims 2022]
Names used in Rhodococcus sp. AD45: IsoMO [Sims 2022]; isoprene monooxygenase [Sims 2022]

Protein in Xanthobacter sp.: studied in [Ensign 1996, Saeki 1999, Zhou 1998, Zhou 1999, Small 1997, Zhou 1996]
Natural substrates and products in Xanthobacter sp.: propene + NADH + H+ + O2 -> 1,2-epoxypropane + NAD+ + H2O (induction by propylene and propylene oxide and a variety of aliphatic and chlorinated alkenes and epoxides) [Ensign 1996]; propene + NADH + H+ + O2 -> 1,2-epoxypropane + NAD+ + H2O (the inducible enzyme is central to the bacterial metabolism of aliphatic alkenes. Enzyme is expressed during growth of Xanthobacter on aliphatic alkenes or epoxides and repressed during growth on other carbon sources) [Small 1997]
Substrates and products in Xanthobacter sp.: chloroethene + NADH + H+ + O2 -> 2-chlorooxirane + NAD+ + H2O [Ensign 1996]; propene + NADH + H+ + O2 -> 1,2-epoxypropane + NAD+ + H2O [Ensign 1996, Saeki 1999, Zhou 1998, Zhou 1999, Small 1997, Zhou 1996]; trans-1,2-dichloroethylene + NADH + H+ + O2 -> 2,3-dichlorooxirane + NAD+ + H2O [Ensign 1996]; trichloroethylene + NADH + H+ + O2 -> 2,2,3-trichlorooxirane + NAD+ + H2O [Ensign 1996, Saeki 1999]
Cofactors in Xanthobacter sp.: FAD (the 35500 Da NADH reductase component contains 1 mol of FAD) [Small 1997]
Metals and ions in Xanthobacter sp.: Iron (alpha-helical structure that surrounds the binuclear iron binding site) [Zhou 1998]; Iron (enzyme contains 4 components: 1. a monomeric 35500 Da NADH reductase containing 1 mol of FAD and a probable 2Fe-2S center, 2. a 13300 Da ferredoxin containing a Rieske-type 2Fe-2S cluster, 3. a 11000 Da monomeric protein that contains no detectable cofactors, 4. a 212000 Da alpha2beta2gamma2 multimeric protein containing 4 atoms of nonheme iron. The physiological electron acceptor for the reductase is the Rieske-type ferredoxin, which is proposed to be an intermediate electron carrier between the reductase and terminal catalytic component of the system) [Small 1997]
Inhibitors (-) in Xanthobacter sp.: propyne (mechanism-based inactivator of the 21200 Da protein) [Small 1997]
Subunits in Xanthobacter sp.: multi-component enzyme [Zhou 1999]; x * 58037, oxygenase alpha-subunit, + x * 9740, gamma-subunit, + x * 13359, ferredoxin, + x * 11193, coupling or effector protein, + 38188, oxygenase beta-subunit, + x * 34171, reductase subunit, calculation from nucleotide sequence [Zhou 1999]; enzyme contains 4 components: 1. a monomeric 35500 Da NADH reductase containing 1 mol of FAD and a probable 2Fe-2S center, mass spectrometry 2. a dimeric ferredoxin consisting of two 13300 Da subunits, each containing a Rieske-type 2Fe-2S cluster, SDS-PAGE 3. a 11000 Da monomeric protein that contains no detectable cofactors, mass spectrometry 4. a 212000 Da alpha2beta2gamma2 multimeric protein containing 4 atoms of nonheme iron [Small 1997]
Molecular weight in Xanthobacter sp.: 9740 Da (x * 58037, oxygenase alpha-subunit, + x * 9740, gamma-subunit, + x * 13359, ferredoxin, + x * 11193, coupling or effector protein, + 38188, oxygenase beta-subunit, + x * 34171, reductase subunit, calculation from nucleotide sequence) [Zhou 1999]; 11193 Da (x * 58037, oxygenase alpha-subunit, + x * 9740, gamma-subunit, + x * 13359, ferredoxin, + x * 11193, coupling or effector protein, + 38188, oxygenase beta-subunit, + x * 34171, reductase subunit, calculation from nucleotide sequence) [Zhou 1999]; 13359 Da (x * 58037, oxygenase alpha-subunit, + x * 9740, gamma-subunit, + x * 13359, ferredoxin, + x * 11193, coupling or effector protein, + 38188, oxygenase beta-subunit, + x * 34171, reductase subunit, calculation from nucleotide sequence) [Zhou 1999]; 34171 Da (x * 58037, oxygenase alpha-subunit, + x * 9740, gamma-subunit, + x * 13359, ferredoxin, + x * 11193, coupling or effector protein, + 38188, oxygenase beta-subunit, + x * 34171, reductase subunit, calculation from nucleotide sequence) [Zhou 1999]; 58037 Da (x * 58037, oxygenase alpha-subunit, + x * 9740, gamma-subunit, + x * 13359, ferredoxin, + x * 11193, coupling or effector protein, + 38188, oxygenase beta-subunit, + x * 34171, reductase subunit, calculation from nucleotide sequence) [Zhou 1999]
Cloning in Xanthobacter sp.: expression in Xanthobacter autotrophicus [Zhou 1996]

Protein in Rhodococcus rhodochrous: formerly Nocardia corallina, high expression of enzyme when grown with propene as sole carbon and energy source [Fosdike 2005]; studied in [Perry 2006]; formerly Nocardia coralline [Saitoh 2013]
Natural substrates and products in Rhodococcus rhodochrous: propene + NADH + O2 -> 1,2-epoxypropane + NAD+ + H2O (enables the growth on propene as sole carbon and energy source) [Fosdike 2005]; propene + NADH + H+ + O2 -> 1,2-epoxypropane + NAD+ + H2O [Saitoh 2013]
Substrates and products in Rhodococcus rhodochrous: propene + NADH + O2 -> 1,2-epoxypropane + NAD+ + H2O [Fosdike 2005]; the enzyme is a three-component system encoded by the 4-gene operon amoABCD, which catalyzes the stereoselective epoxidation of aliphatic alkenes yielding primarily the R enantiomer [Perry 2006]; propene + NADH + H+ + O2 -> 1,2-epoxypropane + NAD+ + H2O [Perry 2006]
Cofactors in Rhodococcus rhodochrous: NADH [Fosdike 2005, Perry 2006, Saitoh 2013]
Metals and ions in Rhodococcus rhodochrous: Iron (binuclear non-heme iron center) [Fosdike 2005]; Iron (the enzyme possesses a dinuclear iron center within the large subunit of the epoxygenase component, AmoC, mutagenesis of AmoC alters the enantioselectivity of the enzyme) [Perry 2006]
Activators (+) in Rhodococcus rhodochrous: H2O2 [Fosdike 2005]
Inhibitors (-) in Rhodococcus rhodochrous: Ethyne (irreversible inhibition in the presence of NADH, suicide substrate, growth inhibition when added to the culture medium) [Fosdike 2005]; propyne (irreversible inhibition in the presence of NADH, suicide substrate, growth inhibition when added to the culture medium) [Fosdike 2005]
Specific activity in Rhodococcus rhodochrous: 0.145 µmol/min/mg (purified enzyme, pH 7.5, 30°C) [Fosdike 2005]
Variants in Rhodococcus rhodochrous: quasi random mutation of the large subunit of the epoxygenase component, AmoC alters the enantioselectivity of the enzyme, screening for altered epoxidation abilities [Perry 2006]
Temperature optimum in Rhodococcus rhodochrous: 30 °C (assay at) [Perry 2006]
Cloning in Rhodococcus rhodochrous: expression of wild-type and mutant enzymes [Perry 2006]
Names used in Rhodococcus rhodochrous: AMO [Perry 2006, Saitoh 2013]

Protein in Gordonia rubripertincta: multi-component enzyme; B-276 [Gallagher 1999]; B-276 [Gallagher 1997]; i.e. Nocardia corallina; enzyme is encoded by the linear plasmid pNC30; B-276 [Saeki 1999]
Natural substrates and products in Gordonia rubripertincta: propene + NADH + H+ + O2 -> 1,2-epoxypropane + NAD+ + H2O (constitutive enzyme) [Gallagher 1997]
Substrates and products in Gordonia rubripertincta: propene + NADH + H+ + O2 -> 1,2-epoxypropane + NAD+ + H2O [Gallagher 1999, Gallagher 1997, Saeki 1999]; trichloroethylene + NADH + H+ + O2 -> 2,2,3-trichlorooxirane + NAD+ + H2O [Saeki 1999]
Cofactors in Gordonia rubripertincta: FAD (the reductase component contains two prosthetic groups, an FAD centre and a [2Fe-2S] cluster. The FAD moiety is reduced by bound NADH in a two-electron reaction. The electrons are then transported to the [2Fe-2S] centre one at a time, which reduces the di-iron centre of the epoxydase. Reduction of the di-iron centre is required for oxygen binding and substrate oxidation) [Gallagher 1999]
Metals and ions in Gordonia rubripertincta: Iron (the reductase component contains two prosthetic groups, an FAD centre and a [2Fe-2S] cluster. The FAD moiety is reduced by bound NADH in a two-electron reaction. The electrons are then transported to the [2Fe-2S] centre one at a time, which reduces the di-iron centre of the epoxydase. Reduction of the di-iron centre is required for oxygen binding and substrate oxidation) [Gallagher 1999]; [2Fe-2S]cluster (the reductase component contains two prosthetic groups, an FAD centre and a [2Fe-2S] cluster. The FAD moiety is reduced by bound NADH in a two-electron reaction. The electrons are then transported to the [2Fe-2S] centre one at a time, which reduces the di-iron centre of the epoxydase. Reduction of the di-iron centre is required for oxygen binding and substrate oxidation) [Gallagher 1999]; Iron (enzyme contains a bridged dinuclear iron centre) [Gallagher 1997]
Inhibitors (-) in Gordonia rubripertincta: no inhibition by ethyne [Gallagher 1997]; propyne (weak) [Gallagher 1997]
KM in Gordonia rubripertincta: 0.235 mM for Propene [Gallagher 1997]; 0.016 mM for Propene [Saeki 1999]; 0.187 mM for trichlorethene [Saeki 1999]
Specific activity in Gordonia rubripertincta: 0.085 µmol/min/mg [Gallagher 1997]
Subunits in Gordonia rubripertincta: multi-component enzyme [Gallagher 1999]

Protein in Nocardioides sp.: gene etnC [Mattes 2007]; gene etnC encoding the alpha-subunit [Taylor 2010]
Natural substrates and products in Nocardioides sp.: ethene + NADH + H+ + O2 -> ? [Mattes 2007]; alkene monooxygenase and epoxyalkane:coenzyme M transferase are the initial enzymes of vinyl chloride and ethene biodegradation in strain JS614 [Mattes 2007]; vinyl chloride + NADH + H+ + O2 -> ? [Mattes 2007]; ethene and propene are transformed by ethene-grown and propene-grown/EtO-induced JS614 to ethene oxide and propene oxide, respectively [Taylor 2010]
Cofactors in Nocardioides sp.: NADH [Mattes 2007]
Activators (+) in Nocardioides sp.: epoxyethane, a metabolic intermediate of ethene biodegradation, induces enzyme expression, acetate reactivates extant AkMO in starved vinyl chloride- or ethene-grown cultures, overview [Mattes 2007]
Inhibitors (-) in Nocardioides sp.: inactivation of AkMO during starvation of cells [Mattes 2007]
Expression in Nocardioides sp.: up-regulated (both propene and propene oxide induce expression of the gene encoding the alpha subunit of alkene monooxygenase, etnC, to a similar level as ethene and ethene oxide) [Taylor 2010]
Source tissue in Nocardioides sp.: culture condition:ethene-grown cell [Mattes 2007]; culture condition:vinyl chloride-grown cell [Mattes 2007]; strain JS614 grows on the C2 alkenes ethene, vinyl chloride, and vinyl fluoride as sole carbon sources. The presence of 400-800 microM ethene oxide extended the growth substrate range to propene and butene. Propene-dependent growth of JS614 is CO2-dependent and is prevented by the carboxylase/reductase inhibitor 2-bromoethanesulfonic acid, while growth on ethene is not CO2-dependent or 2-bromoethanesulfonic acid-sensitive. Propene oxide at 0.05-0.1 mM exerts inhibitory effects on growth of JS614 on both acetate and ethene, and on ethene oxide-induced growth on ethene [Taylor 2010]
Cloning in Nocardioides sp.: gene etnC, expression analysis under different culture conditions, overview [Mattes 2007]
Names used in Nocardioides sp.: AkMO [Mattes 2007]

Protein in Mycobacterium sp.: E20; E3 [Habets-Cruetzen 1985]; multi-component enzyme; E3 [Hartmans 1991]
Substrates and products in Mycobacterium sp.: propene + NADH + H+ + O2 -> 1,2-epoxypropane + NAD+ + H2O [Habets-Cruetzen 1985, Hartmans 1991]
Inhibitors (-) in Mycobacterium sp.: 1,2-Epoxypropane [Habets-Cruetzen 1985]; 1,10-phenanthroline (2 mM, 40% inhibition. Activity is completely restored by 2 mM Fe2+) [Hartmans 1991]; 8-hydroxyquinoline [Hartmans 1991]; Acetylene [Hartmans 1991]; KCN [Hartmans 1991]
Subunits in Mycobacterium sp.: multi-component enzyme [Hartmans 1991]

Protein in Rhodococcus rhodochrous B-276: formerly Nocardia corallina, high expression of enzyme when grown with propene as sole carbon and energy source [Fosdike 2005]; studied in [Perry 2006]; formerly Nocardia coralline [Saitoh 2013]
Natural substrates and products in Rhodococcus rhodochrous B-276: propene + NADH + O2 -> 1,2-epoxypropane + NAD+ + H2O (enables the growth on propene as sole carbon and energy source) [Fosdike 2005]; propene + NADH + H+ + O2 -> 1,2-epoxypropane + NAD+ + H2O [Saitoh 2013]
Substrates and products in Rhodococcus rhodochrous B-276: propene + NADH + O2 -> 1,2-epoxypropane + NAD+ + H2O [Fosdike 2005]; the enzyme is a three-component system encoded by the 4-gene operon amoABCD, which catalyzes the stereoselective epoxidation of aliphatic alkenes yielding primarily the R enantiomer [Perry 2006]; propene + NADH + H+ + O2 -> 1,2-epoxypropane + NAD+ + H2O [Perry 2006]

Protein in Xanthobacter sp. Py2: studied in [Ensign 1996, Saeki 1999, Zhou 1998, Zhou 1999, Small 1997, Zhou 1996]
Natural substrates and products in Xanthobacter sp. Py2: propene + NADH + H+ + O2 -> 1,2-epoxypropane + NAD+ + H2O (induction by propylene and propylene oxide and a variety of aliphatic and chlorinated alkenes and epoxides) [Ensign 1996]; propene + NADH + H+ + O2 -> 1,2-epoxypropane + NAD+ + H2O (the inducible enzyme is central to the bacterial metabolism of aliphatic alkenes. Enzyme is expressed during growth of Xanthobacter on aliphatic alkenes or epoxides and repressed during growth on other carbon sources) [Small 1997]
Substrates and products in Xanthobacter sp. Py2: chloroethene + NADH + H+ + O2 -> 2-chlorooxirane + NAD+ + H2O [Ensign 1996]; propene + NADH + H+ + O2 -> 1,2-epoxypropane + NAD+ + H2O [Ensign 1996, Saeki 1999, Zhou 1998, Zhou 1999, Small 1997, Zhou 1996]; trans-1,2-dichloroethylene + NADH + H+ + O2 -> 2,3-dichlorooxirane + NAD+ + H2O [Ensign 1996]; trichloroethylene + NADH + H+ + O2 -> 2,2,3-trichlorooxirane + NAD+ + H2O [Ensign 1996, Saeki 1999]

References:
[Habets-Cruetzen 1985] Habets-Cruetzen, A.Q.H.; De Bont, J.A.M. Inactivation of alkene oxidation by epoxides in alkene- and alkane-grown bacteria (1985), Appl. Microbiol. Biotechnol., 22, 428-433.
[Gallagher 1999] Gallagher, S.C.; Cammack, R.; Dalton, H. Electron transfer reactions in the alkene mono-oxygenase complex from Nocardia corallina B-276 (1999), Biochem. J., 339, 79-85.
[Ensign 1996] Ensign, S.A. Aliphatic and chlorinated alkenes and epoxides as inducers of alkene monooxygenase and epoxidase activities in Xanthobacter strain Py2 (1996), Appl. Environ. Microbiol., 62, 61-66.
[Gallagher 1997] Gallagher, S.C.; Cammack, R.; Dalton, H. Alkene monooxygenase from Nocardia corallina B-276 is a member of the class of dinuclear iron proteins capable of stereospecific epoxygenation reactions (1997), Eur. J. Biochem., 247, 635-641.
[Saeki 1999] Saeki, H.; Akira, M.; Furuhashi, K.; Averhoff, B.; Gottschalk, G. Degradation of trichloroethene by a linear-plasmid-encoded alkene monooxygenase in Rhodococcus corallinus (Nocardia corallina) B-276 (1999), Microbiology, 145, 1721-1730.
[Zhou 1998] Zhou, N.Y.; Jenkins, A.; Chan Kwo Chion, C.K.N.; Leak, D.J. The alkene monooxygenase from Xanthobacter Py2 is a binuclear non-heme iron protein closely related to toluene 4-monooxygenase (1998), FEBS Lett., 430, 181-185.
[Hartmans 1991] Hartmans, S.; Weber, F.J.; Somhorst, D.P.M.; De Bont, J.A.M. Alkene monooxygenase from Mycobacterium: a multicomponent enzyme (1991), J. Gen. Microbiol., 137, 2555-2560.
[Zhou 1999] Zhou, N.Y.; Jenkins, A.; Chan Kwo Chion, C.K.; Leak, D.J. The alkene monooxygenase from Xanthobacter strain Py2 is closely related to aromatic monooxygenases and catalyzes aromatic monohydroxylation of benzene, toluene, and phenol (1999), Appl. Environ. Microbiol., 65, 1589-1595.
[Small 1997] Small, F.J.; Ensign, S.A. Alkene monooxygenase from Xanthobacter strain Py2. Purification and characterization of a four-component system central to the bacterial metabolism of aliphatic alkenes (1997), J. Biol. Chem., 272, 24913-24920.
[Zhou 1996] Zhou, N.Y.; Chan Kwo Chion, C.K.N.; Leak, D.J. Cloning and expression of the genes encoding propene monooxygenase from Xanthobacter Py2 (1996), Appl. Microbiol. Biotechnol., 44, 582-588.
[Fosdike 2005] Fosdike, W.L.; Smith, T.J.; Dalton, H. Adventitious reactions of alkene monooxygenase reveal common reaction pathways and component interactions among bacterial hydrocarbon oxygenases (2005), FEBS J., 272, 2661-2669.
[Champreda 2004] Champreda, V.; Zhou, N.Y.; Leak, D.J. Heterologous expression of alkene monooxygenase components from Xanthobacter autotrophicus Py2 and reconstitution of the active complex (2004), FEMS Microbiol. Lett., 239, 309-318.
[Champreda 2006] Champreda, V.; Choi, Y.J.; Zhou, N.Y.; Leak, D.J. Alteration of the stereo- and regioselectivity of alkene monooxygenase based on coupling protein interactions (2006), Appl. Microbiol. Biotechnol., 71, 840-847.
[Perry 2006] Perry, A.; Smith, T.J. Protocol for mutagenesis of alkene monooxygenase and screening for modified enantiocomposition of the epoxypropane product (2006), J. Biomol. Screen., 11, 553-556.
[Mattes 2007] Mattes, T.E.; Coleman, N.V.; Chuang, A.S.; Rogers, A.J.; Spain, J.C.; Gossett, J.M. Mechanism controlling the extended lag period associated with vinyl chloride starvation in Nocardioides sp. strain JS614 (2007), Arch. Microbiol., 187, 217-226.
[Taylor 2010] Taylor, A.E.; Arp, D.J.; Bottomley, P.J.; Semprini, L. Extending the alkene substrate range of vinyl chloride utilizing Nocardioides sp. strain JS614 with ethene oxide (2010), Appl. Microbiol. Biotechnol., 87, 2293-2302.
[Saitoh 2013] Saitoh, S.; Aoyama, H.; Akutsu, M.; Nakano, K.; Shinzato, N.; Matsui, T. Genomic sequencing-based detection of large deletions in Rhodococcus rhodochrous strain B-276 (2013), J. Biosci. Bioeng., 116, 309-312.
[McCarl 2018] McCarl, V.; Somerville, M.V.; Ly, M.A.; Henry, R.; Liew, E.F.; Wilson, N.L.; Holmes, A.J.; Coleman, N.V. Heterologous expression of Mycobacterium alkene monooxygenases in Gram-positive and Gram-negative bacterial hosts (2018), Appl. Environ. Microbiol., 84, e00397-18 .
[Sims 2022] Sims, L.P.; Lockwood, C.W.J.; Crombie, A.T.; Bradley, J.M.; Le Brun, N.E.; Murrell, J.C. Purification and characterization of the isoprene monooxygenase from Rhodococcus sp. strain AD45 (2022), Appl. Environ. Microbiol., 88, e0002922 .